Reaction: 3-methyl-2-oxopentanoate + NADPH = 2-Hydroxy-3-methyl-n-valerate + NADP(+)
Not balanced or not checked.
Compounds:
- 3-methyl-2-oxopentanoate (MNXM1363844; chebi:28654), C6H9O3, charge -1, SMILES CCC(C)C(=O)C(=O)[O-]
- NADPH (MNXM738702; chebi:57783), C21H26N7O17P3, charge -4, SMILES NC(=O)C1=CN([C@@H]2O[C@H](COP(=O)([O-])OP(=O)([O-])OC[C@H]3O[C@@H](N4C=NC5=C4N=CN=C5N)[C@H](OP(=O)([O-])[O-])[C@@H]3O)[C@@H](O)[C@H]2O)C=CC1
- 2-Hydroxy-3-methyl-n-valerate (MNXM165926; sabiorkM:20904)
- NADP(+) (MNXM5; chebi:58349), C21H25N7O17P3, charge -3, SMILES NC(=O)C1=CC=C[N+]([C@@H]2O[C@H](COP(=O)([O-])OP(=O)([O-])OC[C@H]3O[C@@H](N4C=NC5=C4N=CN=C5N)[C@H](OP(=O)([O-])[O-])[C@@H]3O)[C@@H](O)[C@H]2O)=C1

The same reaction in each source database:
- SABIO-RK: H+ + NADPH + 3-Methyl-2-oxopentanoate = NADP+ + 2-Hydroxy-3-methyl-n-valerate

Names: 2-dehydropantoate 2-reductase
EC numbers: 1.1.1.169 (2-dehydropantoate 2-reductase)
Source identifiers: SABIO-RK 6885
MetaNetX MNXR133026
